Cocaine- and Amphetamine- regulated transcript (1-39)
KEGG compound C16027
Also called: Cocaine and Amphetamine regulated transcript (1-39); CART(1-39)

Properties:
  Sequence: Glp Glu Asp Ala Glu Leu Gln Pro Arg Ala Leu Asp Ile Tyr Ser Ala Val Asp Asp Ala Ser His Glu Lys Glu Leu Pro Arg Arg Gln Leu Arg Ala Pro Gly Ala Val Leu Gln
  Type: Peptide
  Organism: Homo sapiens

Classification:
  Bioactive peptides > Neuropeptides > Feeding-related peptide

Cross-references:
  PubChem: 47205337
  ChEBI: 80252
  NIKKAJI: J2.802.620J
